APP-cleavage (APP-(Amyloid precursor protein)  cleavage complex)
Signalling relations curated in SPIKE. Organism: Homo sapiens.
b-amyloid precursor protein is cleaved by this complex

Complex with members: NCSTN, APH1A, APH1B, PSEN1, PSEN2